Left side:
- tetracosenoyl-CoA [C24:1-CoA(4−)]: CHEBI:74146; formula C45H76N7O17P3S, charge -4; SMILES *C(=O)SCCNC(=O)CCNC(=O)[C@H](O)C(C)(C)COP(=O)([O-])OP(=O)([O-])OC[C@H]1O[C@@H](n2cnc3c(N)ncnc32)[C@H](O)[C@@H]1OP(=O)([O-])[O-]
- sphinganine [sphinganine(1+)]: CHEBI:57817; formula C18H40NO2, charge 1; SMILES CCCCCCCCCCCCCCC[C@@H](O)[C@@H]([NH3+])CO
Right side:
- an N-tetracosenoylsphinganine [C24:1-sphinganine]: CHEBI:74160; formula C42H83NO3, charge 0; SMILES *C(=O)N[C@@H](CO)[C@H](O)CCCCCCCCCCCCCCC
- CoA [coenzyme A(4−)]: CHEBI:57287; formula C21H32N7O16P3S, charge -4; SMILES CC(C)(COP(=O)([O-])OP(=O)([O-])OC[C@H]1O[C@@H](n2cnc3c(N)ncnc32)[C@H](O)[C@@H]1OP(=O)([O-])[O-])[C@@H](O)C(=O)NCCC(=O)NCCS
- H(+) [hydron]: CHEBI:15378; formula H, charge 1; SMILES [H+]
Reaction SMILES (left to right): *C(=O)SCCNC(=O)CCNC(=O)[C@H](O)C(C)(C)COP(=O)([O-])OP(=O)([O-])OC[C@H]1O[C@@H](N2C=NC3=C2N=CN=C3N)[C@H](O)[C@@H]1OP(=O)([O-])[O-].CCCCCCCCCCCCCCC[C@@H](O)[C@@H]([NH3+])CO>>*C(=O)N[C@@H](CO)[C@H](O)CCCCCCCCCCCCCCC.CC(C)(COP(=O)([O-])OP(=O)([O-])OC[C@H]1O[C@@H](N2C=NC3=C2N=CN=C3N)[C@H](O)[C@@H]1OP(=O)([O-])[O-])[C@@H](O)C(=O)NCCC(=O)NCCS.[H+]
Status: approved, chemically balanced.

Enzymes curated in Swiss-Prot (3 proteins, 3 organisms):
- Homo sapiens (Human): CERS2, Ceramide synthase 2 (Q96G23; physiological direction left-to-right; experimental; PMID:18541923)
- Mus musculus (Mouse): Cers2, Ceramide synthase 2 (Q924Z4; physiological direction left-to-right; experimental; PMID:20110363)
- Bos taurus (Bovine): CERS2, Ceramide synthase 2 (Q3ZBF8; physiological direction left-to-right; by similarity)

Literature: PMID:18165233

These participants make up RHEA:36715: tetracosenoyl-CoA + sphinganine = an N-tetracosenoylsphinganine + CoA + H(+)
Specific form of: sphinganine + a fatty acyl-CoA = an N-acylsphinganine + CoA + H(+) (RHEA:34735)
General form of 1 reaction(s):
- (15Z)-tetracosenoyl-CoA + sphinganine = N-(15Z-tetracosenoyl)-sphinganine + CoA + H(+) (RHEA:36667)
